Pathway figure: Molecular tracing of prostate cancer lethality
Paper: Molecular tracing of prostate cancer lethality. Yuanshuo Alice Wang, et al. Oncogene. ;39(50):7225-7238. PMC7880612, F1
Text mining of the figure suggests these Homo sapiens genes: CCND1, CDH1, WT1, LGALS8, TFF1, SPP1, SOX4, MYB, PTEN, SMAD4, CD44, SOX9, NANOG, PTOV1, AR, EZH2, ASCL1

Caption: Tumor proliferation, apoptosis/anoikis evasion, and EMT are functional contributing process to tumor recurrence, invasion, and metastasis. Genes including CCND1, SPP1, SOX4, and Myb promote tumor proliferation and survival, with Myb also demonstrating a role in enhancing survival in the context of ADT-resistance. SMAD4 and PTEN are known tumor suppressors, and decreased expression of these genes is known to increase prostate cancer growth and invasion. Resistance to anoikis-related cell death is crucial for tumor survival in the circulation during metastasis. Overactivation of the eHsp90-EZH2 pathway and overexpression of LGALS8 have been shown to promote tumor cell survival and invasion. WT1 and TFF1 promote EMT by decreasing E-cadherin expression via direct transcriptional modulation, and eHsp90 upregulates expression of EZH2, which decreases E-cadherin expression by direct interaction with the E-cadherin promoter to enhance prostate cancer invasion. miR-22 and miR-23b have tumor suppressor roles and their loss is associated with decreased E-cadherin expression. Consequential to E-cadherin loss, β-catenin is released from the plasma membrane and canonical Wnt signaling is activated, leading to acquisition of invasive properties. Myb is associated with promotion of filopodia formation, and tetraspanins such as TSPAN1 and CD151 are also associated with increased expression of classical EMT machinery, promoting cellular motility and dissolution of cell polarity. VEGFA is a direct target of HIF-1α and is transcriptionally regulated by AR, and the HIF-1α/p300 pathway and AR-signaling promotes VEGFA production. In the context of ADT-resistance, the CREB/EZH2 axis promotes vascularization by allowing tumor cells to bypass androgen dependent angiogenesis. miR-30d and let-7d are pro-angiogenic and associated with increased tumor vascularity, while miR-137, miR-212, and miR-218 have inhibitory roles in angiogenesis and are frequently downregulated in prostate cancer. Finally, transdifferentiation and acquisition of a NE phenotype is a critical means of achieving ADT-resistance. ASCL1 and hASH1 are cell fate regulators that respond to decreased androgen signaling by downstream formation of NE characteristics. CSCs exhibit resistance to chemotherapy, and CD133+ cells demonstrating DTX-resistance often have increased CD44, Oct4, SOX9, and Nanog expression. Expression of renewal and stemness genes such as Nanog and Myc are also induced by PTOV1 during CSC formation.
